Organism: Mus musculus

Receptors in cell-cell communication lists:
Trem1 (Triggering receptor expressed on myeloid cells 1): listed by ConnectomeDB2025, LIANA mouse consensus; PMID 32027618, 32506691
Ly96 (Lymphocyte antigen 96): listed by ConnectomeDB2025; PMID 24097189
Tlr4 (Toll-like receptor 4): listed by ConnectomeDB2025; PMID 24097189

Ligand: Cirbp
Protein name: Cold-inducible RNA-binding protein